Pathway figure: A model for differentially regulating Numb and Notch signaling during mammalian neurogenesis through Golgi fragmentation and reconstitution
Paper: Golgi during Development. Weimin Zhong. Cold Spring Harb Perspect Biol. 2011 Sep;3(9):a005363. PMC3181030, F3
Possible Homo sapiens genes, matched automatically to the figure's text: NOTCH2, NOTCH1, NOTCH4, ACBD3, NOTCH3, NUMB

Caption: A model for differentially regulating Numb and Notch signaling during mammalian neurogenesis through Golgi fragmentation and reconstitution. In this model, the mammalian Numb proteins, Numb and Numbl (in green), inhibit Notch signaling to specify progenitor fates when neural progenitor cells divide asymmetrically to self-renew and produce a neuron, but this occurs only when ACBD3 (in red) is present in the cytosol after Golgi fragmentation during mitosis. Newborn neurons have higher Notch activity, which also prevents them from terminal differentiation. Newly synthesized Numb and Numbl proteins subsequently accumulate in newborn neurons but, with ACBD3 localized to the Golgi, inhibit Notch signaling by tapping into a different pathway to promote neuronal differentiation. Notch activation is also necessary for preventing progenitor cells from differentiating during interphase, and this activity is not affected by Numb presence because ACBD3 associates with the Golgi. Stem cells in other tissues may also use this mechanism to balance self-renewal and differentiation.
